Biogenesis and contents of PELNs
Plant-Derived Exosome-Like Nanoparticles: Mechanisms of Cross-Kingdom Regulation and Perspectives as Natural Drug Carriers for Disease Treatment. Wei Liu, et al. Int J Nanomedicine. 2026;21(NA). PMC13012304, F1

Biogenesis and contents of PELNs. (Created with Biorender.com). (1) MVBs pathway; (2) Vacuolar pathway; (3) EXPO pathway. The contents of PELNs. Nucleic acids; Lipids; Proteins; Small molecules
